Relations of Homo sapiens GPD1L in KEGG, through Pathway Commons
Pathway Commons derived these pairs by rule from the database's reactions. Any PMIDs belong to those reactions, and may not test the pair.

GPD1L catalyses a step that follows the step catalysed by ALDOC [PMID 3355497, 6696436, 7717389, 16460752, 19666841]; GK2; TKFC.
GPD1L catalyses a step that precedes the step catalysed by ALDOC; GK2; TKFC.